# SMC4
Organism: Homo sapiens

Complexes listed under this subunit:
- SMC2, NCAPD3, NCAPH2, MIS18BP1, NCAPG2, SMC4 [PDB; PDB:9f5w]
- Cohesin complex, incomplete (Smc4, Crest/Ss18I1): SS18L1, SMC4 [Compleat; PMID 15870106]
- CAP(C)-CAP(E) complex: SMC2, SMC4 [CORUM, Compleat, PDB, hu.MAP2; PMID 9789013; PDB:4u4p]
- Condensin II: SMC2, NCAPD3, NCAPH2, NCAPG2, SMC4 [CORUM, Compleat, ComplexPortal, KEGG-MEDICUS, SIGNOR, hu.MAP; PMID 21795393, 14532007, 25474630, 17268547, 14755292, 15823530; PDB:4u4p]
- Condensin I: SMC2, NCAPH, NCAPD2, NCAPG, SMC4 [CORUM, Compleat, ComplexPortal, Havugimana2012, KEGG-MEDICUS, SIGNOR, SPIKE; PMID 21795393, 25474630, 17268547, 10958694, 14755292, 15823530, 11250156, 10811823, 11136719; PDB:4u4p]